A lipid-related gene of Macaca mulatta (LIPID MAPS Proteome Database).

EC Number: 2.3.1.225
Catalytic Activity: Palmitoyl-CoA + [protein]-L-cysteine = [protein]-S-palmitoyl-L-cysteine + CoA.
Similarity: Belongs to the DHHC palmitoyltransferase family.
Similarity: Contains 1 DHHC-type zinc finger.
Similarity: Contains DHHC-type zinc finger.
GO function: protein-cysteine S-palmitoyltransferase activity (IEA); zinc ion binding (IEA)
GO component: Golgi apparatus (IEA); integral component of membrane (IEA)
Domains: Zinc finger, DHHC-type, palmitoyltransferase

Name of this entry: ZDHHC4, zinc finger, DHHC-type containing 4 (Macaca mulatta).